MNXR133405: peroxidase

Reaction: (S)-adrenaline (MNXM165372) + H2O2 (MNXM732620) = Acceptor (MNXM8975) + 2 H2O (WATER)
Not balanced or not checked.
Compounds:
- (S)-adrenaline (MNXM165372; chebi:40751), C9H13NO3, charge 0, SMILES CNC[C@@H](O)C1=CC=C(O)C(O)=C1
- H2O2 (MNXM732620; chebi:16240), H2O2, charge 0, SMILES [H]OO[H]
- Acceptor (MNXM8975; keggC:C00028)
- H2O (WATER; mnx:WATER), H2O, charge 0, SMILES [H]O[H]
EC numbers: 1.11.1.7 (peroxidase)

The same reaction in each source database:
- SABIO-RK 7648: H2O2 + D-Adrenaline = 2 H2O + Oxidized donor
